Reaction: Deoxyshikonin (MNXM7276) = Shikonin (MNXM727884)
Not balanced or not checked.

The same reaction in each source database:
- KEGG: Deoxyshikonin <=> Shikonin
- ModelSEED: Deoxyshikonin = Shikonin

Names: R09044

Source identifiers: KEGG R09044, ModelSEED rxn15914
MetaNetX MNXR112496
